Curated chemical-gene interactions, Comparative Toxicogenomics Database
Organism: Homo sapiens

The compound results in increased expression of protein:
- TSHB (PMID 20439182)

Interactions in context:
- CFTR protein affects the transport of the compound (PMID 15345749)
- SLC5A5 protein affects the transport of the compound (PMID 15345749)
- the compound inhibits the reaction [SLC5A5 protein results in increased uptake of Iodides] (PMID 15850642)

Effects on cell and tissue processes:
- the compound results in decreased developmental growth, in Musculoskeletal System (PMID 26151950)
- the compound results in increased hormone secretion, in Blood (PMID 20439182)
- the compound results in increased negative regulation of monooxygenase activity, in Microsomes, Liver (PMID 28726718)
- [the compound results in increased negative regulation of monooxygenase activity] which results in decreased oxidation of Dextromethorphan, in Microsomes, Liver (PMID 28726718)
- [[the compound results in increased negative regulation of monooxygenase activity] which results in decreased oxidation of Dextromethorphan] which results in decreased chemical synthesis of Dextrorphan, in Microsomes, Liver (PMID 28726718)
- [the compound results in increased negative regulation of monooxygenase activity] which results in decreased oxidation of Mephenytoin, in Microsomes, Liver (PMID 28726718)
- [[the compound results in increased negative regulation of monooxygenase activity] which results in decreased oxidation of Mephenytoin] which results in decreased chemical synthesis of 4-hydroxymephenytoin, in Microsomes, Liver (PMID 28726718)
- [the compound results in increased negative regulation of monooxygenase activity] which results in decreased oxidation of Midazolam, in Microsomes, Liver (PMID 28726718)
- [[the compound results in increased negative regulation of monooxygenase activity] which results in decreased oxidation of Midazolam] which results in decreased chemical synthesis of 1-hydroxymethylmidazolam, in Microsomes, Liver (PMID 28726718)
- [the compound results in increased negative regulation of monooxygenase activity] which results in decreased oxidation of Testosterone, in Microsomes, Liver (PMID 28726718)
- [[the compound results in increased negative regulation of monooxygenase activity] which results in decreased oxidation of Testosterone] which results in decreased chemical synthesis of 6 beta-hydroxytestosterone, in Microsomes, Liver (PMID 28726718)
- [the compound results in increased negative regulation of monooxygenase activity] which results in decreased oxidation of Warfarin, in Microsomes, Liver (PMID 28726718)
- [[the compound results in increased negative regulation of monooxygenase activity] which results in decreased oxidation of Warfarin] which results in decreased chemical synthesis of 7-hydroxywarfarin, in Microsomes, Liver (PMID 28726718)
- [[Nitrates co-treated with perchlorate co-treated with the compound] results in increased thyroid-stimulating hormone secretion] which results in increased secretion of TSHB protein, in Serum (PMID 26408806)
- the compound results in increased thyroid-stimulating hormone secretion, in Blood (PMID 20439182)

Compound: thiocyanate (MeSH C031760)
